disease resistance protein
KEGG ortholog K13453
Symbol: PRF

Pathways:
- Plant-pathogen interaction (map04626)

References:
- Salmeron JM et al. Tomato Prf is a member of the leucine-rich repeat class of plant disease resistance genes and lies embedded within the Pto kinase gene cluster. Cell 86:123-33 (1996) PMID:8689679
